MNXR170866: reaction in the MetaNetX namespace

Reaction: 4-hydroxy-L-lysyl-[protein] (MNXM1091028) + CO2 (MNXM13) + succinate (MNXM25) = L-lysyl-[protein] (MNXM1091310) + 2-oxoglutarate (MNXM1368744) + O2 (MNXM735438)
Not balanced or not checked.

The same reaction in each source database:
- Rhea 57156: L-lysyl-[protein] + 2-oxoglutarate + O2 = 4-hydroxy-L-lysyl-[protein] + succinate + CO2
